SDH4 (SGD:S000002585)
GO-CAM causal activity model. Organism: Saccharomyces cerevisiae S288C.

Annotated activities:
- SDH4 acts in tricarboxylic acid cycle [author statement supported by traceable reference: PMID 9175438]
- SDH4 acts in mitochondrial electron transport, succinate to ubiquinone [author statement supported by traceable reference: PMID 9929002]
- SDH4 acts in cellular respiration [mutant phenotype: PMID 16232921]
Other statements:
- SDH4 (contributes to succinate dehydrogenase (quinone) activity) [genetic interaction: PMID 18028869]
- SDH4 (located in mitochondrion) [high throughput direct assay: PMID 24769239]
- SDH4 (part of respiratory chain complex II (succinate dehydrogenase)) [direct assay: PMID 8120006]